RHEA:57072: 3-oxoisoapionate-4-phosphate decarboxylase

Enzyme classification: EC 4.1.1.121, 3-oxoisoapionate-4-phosphate decarboxylase
Equation: 3-oxoisoapionate 4-phosphate + H(+) = L-erythrulose 1-phosphate + CO2
Left side:
- 3-oxoisoapionate 4-phosphate [3-oxoisoapionate 4-phosphate(3−)]: CHEBI:141357; formula C5H6O9P, charge -3; SMILES O=C([O-])C(O)(CO)C(=O)COP(=O)([O-])[O-]
- H(+) [hydron]: CHEBI:15378; formula H, charge 1; SMILES [H+]
Right side:
- L-erythrulose 1-phosphate [L-erythrulose 1-phosphate(2−)]: CHEBI:58002; formula C4H7O7P, charge -2; SMILES O=C(COP(=O)([O-])[O-])[C@@H](O)CO
- CO2 [carbon dioxide]: CHEBI:16526; formula CO2, charge 0; SMILES O=C=O
Reaction SMILES (left to right): O=C([O-])C(O)(CO)C(=O)COP(=O)([O-])[O-].[H+]>>O=C(COP(=O)([O-])[O-])[C@@H](O)CO.O=C=O
Status: approved, chemically balanced.
Cross-references: MetaCyc RXN-20935

Enzymes curated in Swiss-Prot (2 proteins, 2 organisms):
- Rhizobium etli (strain ATCC 51251 / DSM 11541 / JCM 21823 / NBRC 15573 / CFN 42): oiaX, 3-oxo-isoapionate-4-phosphate decarboxylase (Q2JZQ0; experimental; PMID:29867142)
- Rhizobium rhizogenes (strain K84 / ATCC BAA-868) (Agrobacterium radiobacter): oiaX, 3-oxo-isoapionate-4-phosphate decarboxylase (B9JK73; experimental; PMID:29867142)

Literature: PMID:29867142
